# energy-converting hydrogenase B subunit G
KEGG ortholog K14116
Symbol: ehbG
